Glycan: (Gal)3 (GalNAc)1 (GlcNAc)2 (LFuc)4
KEGG glycan G04896

Properties
- Mass: 1698.6
- Composition: (Gal)3 (GalNAc)1 (GlcNAc)2 (LFuc)4

Cross-references
- CCSD
- GlyTouCan: G76389HC
- JCGGDB: JCGG-STR029450
